# Transglutaminases
Organism: Homo sapiens
Source: HGNC, mainclass

Members (9):
EPB42, F13A1, TGM1, TGM2, TGM3, TGM4, TGM5, TGM6, TGM7